# Fkbp4, FK506 binding protein 4 (Rattus norvegicus)

Lipid-related gene in the LIPID MAPS Proteome Database (LMP012987). Gene ID 260321. UniProt Q9QVC8.

Synonyms: p59; FKBP-4; FKBP-52;
Alternate names: peptidyl-prolyl cis-trans isomerase FKBP4; HBI; FKBP59; rotamase; 52 kDa FKBP; PPIase FKBP4; FKBP52 protein; 59 kDa immunophilin; immunophilin FKBP52; FK506-binding protein 4; FK506 binding protein 52; HSP-binding immunophilin; 52 kDa FK506-binding protein;
Map Location: 4q42
EC Number: 5.2.1.8
Catalytic Activity: Peptidylproline (omega=180) = peptidylproline (omega=0).
Enzyme Regulation: Inhibited by FK506
Function: Immunophilin protein with PPIase and co-chaperone activities (By similarity). Component of unligated steroid receptors heterocomplexes through interaction with heat-shock protein 90 (HSP90) (By similarity). Plays a role in the intracellular trafficking of heterooligomeric forms of steroid hormone receptors between cytoplasm and nuclear compartments. May have a protective role against oxidative stress in mitochondria (By similarity). Acts also as a regulator of microtubule dynamics by inhibiting MAPT/TAU ability to promote microtubule assembly. The PPIase activity controls neuronal growth cones via regulation of TRPC1 channel opening. {ECO:0000250, ECO:0000269 PubMed:17435176, ECO:0000269 PubMed:20133804}.
Ptm: Phosphorylation by CK2 results in loss of HSP90 binding activity.
Similarity: Contains 2 PPIase FKBP-type domains
Similarity: Contains 3 TPR repeats. {ECO:0000255 PROSITE- ProRule:PRU00339}.
Subcellular Location: Cytoplasm, cytosol . Mitochondrion {ECO:0000250}. Nucleus . Cytoplasm, cytoskeleton . Note=Shuttles from mitochondria to nucleus; co-localizes in mitochondria with the glucocorticoid receptor (By similarity). Colocalized with MAPT/TAU in the distal part of the primary cortical neurons
Subunit: Homodimer (By similarity). Associates (via TPR domains) with HSP90 and HSP70 in unactivated steroid hormone receptor complexes. Also interacts with peroxisomal phytanoyl-CoA alpha- hydroxylase (PHYH) (By similarity). Interacts with NR3C1 and dynein. Interacts with HSF1 in the HSP90 complex (By similarity). Associates with tubulin (By similarity). Interacts with MAPT/TAU; the interaction is enhanced for phosphorylated MAPT/TAU. Interacts (via TPR domain) with S100A1, S100A2 and S100A6; the interaction is Ca(2+) dependent (By similarity). Interaction with S100A1 and S100A2 (but not with S100A6) leads to inhibition of FKBP4-HSP90 interaction (By similarity)
Tissue Specificity: Widely detected in the brain (at protein level)
KEGG pathways: Estrogen signaling pathway
Reactome pathways: Attenuation phase; Cellular response to heat stress; Cellular responses to stress; HSF1-dependent transactivation
GO function: ATP binding (IEA); FK506 binding (IBA); GTP binding (IEA); copper-dependent protein binding (IPI); peptidyl-prolyl cis-trans isomerase activity (ISS); poly(A) RNA binding (IEA); tau protein binding (IPI)
GO process: androgen receptor signaling pathway (IEA); chaperone-mediated protein folding (ISS); copper ion transport (IMP); embryo implantation (IEA); male sex differentiation (IEA); negative regulation of microtubule polymerization (IMP); negative regulation of microtubule polymerization or depolymerization (ISS); negative regulation of neuron projection development (ISS); prostate gland development (IEA); protein complex localization (IEA); protein peptidyl-prolyl isomerization (IBA); steroid hormone receptor complex assembly (IEA)
GO component: axonal growth cone (IDA); cytosol (IDA); endoplasmic reticulum membrane (IBA); extracellular vesicular exosome (IEA); microtubule (IEA); mitochondrion (IEA); neuron projection (IDA); neuronal cell body (IDA); nucleus (IEA); perinuclear region of cytoplasm (IDA); protein complex (IDA)
Domains: Peptidyl-prolyl cis-trans isomerase, FKBP-type; Peptidyl-prolyl cis-trans isomerase, FKBP-type, domain; Tetratricopeptide TPR1; Tetratricopeptide repeat; Tetratricopeptide repeat-containing domain; Tetratricopeptide-like helical domain